Nfyc: innate immunity interactions
Curated in InnateDB. Organism: Mus musculus.

DNAJB1 interacts with Nfyc (physical association; DNAJB1 dna). electrophoretic mobility supershift assay, B cell, B-lymphoma cell line, PMID 11306579
HSPA1A interacts with Nfyc (physical association; HSPA1A dna). electrophoretic mobility supershift assay, B cell, B-lymphoma cell line, PMID 11306579